EC 1.1.1.10: L-xylulose reductase (BRENDA) (part 3 of 3)

Protein in Neurospora crassa: studied in [Nair 2007]; xr (Q7SD67) [Yuan 2019]
Natural substrates and products in Neurospora crassa: xylitol + NADP+ <=> L-xylulose + NADPH + H+ [Yuan 2019]
Substrates and products in Neurospora crassa: D-ribulose + NADPH -> D-ribitol + NADP+ [Nair 2007]; L-xylulose + NADPH + H+ <=> L-xylitol + NADP+ [Nair 2007]
Cofactors in Neurospora crassa: the enzyme does not accept NAD+ [Nair 2007]; NADP+ [Nair 2007, Yuan 2019]; NADPH [Yuan 2019]
KM in Neurospora crassa: 0.0026 mM for NADPH [Nair 2007]; 0.153 mM for NADP+ [Nair 2007]; 150 mM for D-ribulose [Nair 2007]; 1239 mM for xylitol [Nair 2007]
kcat in Neurospora crassa: 5.6 s-1 for xylitol [Nair 2007]; 119 s-1 for D-ribulose [Nair 2007]
Function in Neurospora crassa: physiological function (cofactor supply is a rate-limiting step in the bioconversion of xylose to xylitol) [Yuan 2019]
Localisation in Neurospora crassa: cytosol [Yuan 2019]
Variants in Neurospora crassa: Escherichia coli strain WZ04 is first constructed by a simultaneous deletion-insertion strategy involving CRISPR/Cas9 markerless gene-editing technology, replacing ptsG, xylAB and ptsF in wild-type Escherichia coli strain W3110 with three mutated xylose reductase genes (xr) from Neurospora crassa. In a second approach, the pfkA, pfkB, pgi and/or sthA genes are deleted and replaced by xr to investigate the influence of carbon flux toward the pentose phosphate pathway and/or transhydrogenase activity on NADPH generation. The deletion of pfkA/pfkB significantly improves NADPH supply, but minimally influences cell growth. The effects of insertion position and copy number of xr are examined by a quantitative real-time PCR and a shake-flask fermentation experiment. In a fed-batch fermentation experiment with a 15-l bioreactor, strain WZ51 produces 131.6 g/l xylitol from hemicellulosic hydrolysate (xylitol productivity: 2.09 g/l/h). The biotransformation process involves resting cell catalysis with pure xylose as the substrate, but not hemicellulosic hydrolysate. Cofactor ratios are measured for single gene replacement strains and strains with combinatorial gene replacements, all based on strain WZ04, overview [Yuan 2019]
pH optimum in Neurospora crassa: 7 (reductase activity) [Nair 2007]; 9 (oxidase activity) [Nair 2007]
pH range in Neurospora crassa: 4.5-8.5 (pH 4.5: about 55% of maximal activity, pH 8.5: about 70% of maximal activity, reductase activity) [Nair 2007]; 7-10.5 (pH 7.0: about 40% of maximal activity, pH 10.5: about 60% of maximal activity, oxidase activity) [Nair 2007]
Temperature optimum in Neurospora crassa: 37 °C (reductase activity) [Nair 2007]; 30 °C (in vivo assay at) [Yuan 2019]
Temperature range in Neurospora crassa: 15-55 °C (15°C: about 65% of maximal activity, 55°C: about 60% of maximal activity, reductase activity) [Nair 2007]
Cloning in Neurospora crassa: expressed in Escherichia coli as a His6 tag fusion protein [Nair 2007]; gene xr, recombinant expression in Escherichia coli strain W3110 from p43-XR comprising a constitutive promotor and gene xr, subcloning in Escherichia coli strain DH5alpha, gene xr expression analysis by quantitative RT-PCR [Yuan 2019]
Purification in Neurospora crassa: recombinant enzyme [Nair 2007]
Application in Neurospora crassa: synthesis (potential approach for industrial-scale production of xylitol from hemicellulosic hydrolysate involving the enzyme) [Yuan 2019]
Names used in Neurospora crassa: XylB [Yuan 2019]

Protein in Ambrosiozyma monospora: ALX1 (Q70FD1) (fragment; yeast, strain NRRL Y-1484) [Verho 2004]
Natural substrates and products in Ambrosiozyma monospora: L-xylulose + NADH <=> L-xylitol + NAD+ (part of the L-arabinose catabolism) [Verho 2004]
Substrates and products in Ambrosiozyma monospora: D-ribulose + NADH <=> D-arabinitol + NAD+ [Verho 2004]; D-xylulose + NADH + H+ <=> D-arabinitol + NAD+ (about 100fold lower activity compared to L-xylulose) [Verho 2004]; L-xylulose + NADH <=> L-xylitol + NAD+ [Verho 2004]; NADH-linked enzyme form, no activity with NADPH and NADP+, no activity with L-arabinitol, adonitol or ribitol, dulcitol or galactitol, D-mannitol, and D-sorbitol, no activity with D-sorbose, L-sorbose, D-psicose, and D-fructose [Verho 2004]
Cofactors in Ambrosiozyma monospora: NAD+ (specific for, no activity with NADP+) [Verho 2004]; NADH (specific for no activity with NADPH) [Verho 2004]
Metals and ions in Ambrosiozyma monospora: Mg2+ [Verho 2004]
KM in Ambrosiozyma monospora: 2.7 mM for D-arabinitol (pH 9.0, 30°C, purified recombinant enzyme) [Verho 2004]; 4.7 mM for D-ribulose (pH 7.0, 30°C, purified recombinant enzyme) [Verho 2004]; 7.2 mM for L-xylitol (pH 9.0, 30°C, purified recombinant enzyme) [Verho 2004]; 9.6 mM for L-xylulose (pH 7.0, 30°C, purified recombinant enzyme) [Verho 2004]
pH optimum in Ambrosiozyma monospora: 7 (forward, reduction reaction) [Verho 2004]; 9 (reverse, oxidation reaction) [Verho 2004]
Temperature optimum in Ambrosiozyma monospora: 30 °C (assay at) [Verho 2004]
Cloning in Ambrosiozyma monospora: construction of a cDNA library, DNA sequence determination and analysis, subcloning in Escherichia coli DH5alpha, overexpression as His-tagged enzyme in Saccharomyces cerevisiae strain CEN.PK2 [Verho 2004]
Purification in Ambrosiozyma monospora: recombinant His-tagged enzyme from Saccharomyces cerevisiae by nickel affinity chromatography [Verho 2004]

Protein in Chlorella sorokiniana: studied in [Zheng 2014]
Natural substrates and products in Chlorella sorokiniana: xylitol + NADP+ -> L-xylulose + NADPH + H+ [Zheng 2014]
Cofactors in Chlorella sorokiniana: no activity with NAD+ [Zheng 2014]; NADP+ (specific for) [Zheng 2014]
Specific activity in Chlorella sorokiniana: 0.026 µmol/min/mg (crude enzyme extract, induced cells, pH 8.0, 40°C) [Zheng 2014]
Function in Chlorella sorokiniana: the transportation of D-xylose across the cell membrane of Chlorella sorokiniana is realized by an inducible hexose symporter. The uptake of D-xylose subsequently activates the expression of key catalytic enzymes that enables D-xylose entering central metabolism [Zheng 2014]
Expression in Chlorella sorokiniana: up-regulated (D-xylose uptake induces the enzyme, together with the D-xylose reductase, EC 1.1.1.307) [Zheng 2014]
Source tissue in Chlorella sorokiniana: cell culture [Zheng 2014]; D-xylose utilization by the oleaginous microalga Chlorella sorokiniana [Zheng 2014]
pH optimum in Chlorella sorokiniana: 8 [Zheng 2014]
pH range in Chlorella sorokiniana: 6-8 (92% of maximal activity at pH 6.0, 70% at pH 8.0, 60% at pH 9.0, and maximal activity at pH 8.0) [Zheng 2014]
Temperature optimum in Chlorella sorokiniana: 50 °C [Zheng 2014]
Temperature range in Chlorella sorokiniana: 40-70 °C (about 40% of maximal activity at 40°C, 7% at 70°C, and maximal activity at 50°C) [Zheng 2014]
Application in Chlorella sorokiniana: synthesis (the microalga Chlorella sorokiniana and provide a target for genetic engineering to improve D-xylose utilization for microalgal lipid production) [Zheng 2014]
Names used in Chlorella sorokiniana: NADP+-linked xylitol dehydrogenase [Zheng 2014]; XDH [Zheng 2014]

Protein in Pantoea ananatis: xylitol utilizing mutant strains, e.g. DM101, of strain 19321 [Doten 1985b]
Substrates and products in Pantoea ananatis: DL-threitol + NAD+ <=> D-threose + NADH [Doten 1985b]; minimal oxidative activity with D-arabitol, mannitol, 1,2-propanediol and 2,3-butanediol [Doten 1985b]; xylitol + NADP+ -> L-xylulose + NADPH + H+ (product: strain DM101 and DM122, product identification is not exact, could also be D-xylulose) [Doten 1985b]
Cofactors in Pantoea ananatis: NAD+ [Doten 1985b]
KM in Pantoea ananatis: 48 mM for xylitol [Doten 1985b]
Specific activity in Pantoea ananatis: 0.23-0.32 µmol/min/mg (xylitol dehydrogenase activity) [Doten 1985b]
Molecular weight in Pantoea ananatis: 136000 Da (non-denaturing PAGE) [Doten 1985b]
Cloning in Pantoea ananatis: Tn5 transposon transfer [Doten 1985b]
Purification in Pantoea ananatis: partial from strain DM101 [Doten 1985b]

Protein in Cricetinae: studied in [Ishikura 2001]
Reaction and mechanism in Cricetinae: xylitol + NADP+ = L-xylulose + NADPH + H+ (probably identical with EC 1.1.1.5 diacetyl reductase) [Ishikura 2001]
Substrates and products in Cricetinae: DL-threitol + NADP+ <=> D-erythrulose + NADPH (probably identical with erythrulose reductase, EC 1.1.1.162 and diacetyl reductase, EC 1.1.1.5) [Ishikura 2001]; L-xylulose + NADPH + H+ <=> L-xylitol + NADP+ (also reduces 2,3-butadione) [Ishikura 2001]; xylitol + NADP+ <=> L-xylulose + NADPH + H+ [Ishikura 2001]
Source tissue in Cricetinae: kidney [Ishikura 2001]; liver [Ishikura 2001]
Subunits in Cricetinae: tetramer (4 * 40000, about, sequence calculation) [Ishikura 2001]
Molecular weight in Cricetinae: 40000 Da (4 * 40000, about, sequence calculation) [Ishikura 2001]

Protein in Sus scrofa: studied in [Matsunaga 2006]
Natural substrates and products in Sus scrofa: L-xylulose + NADPH + H+ -> L-xylitol + NADP+ (uronate cycle of glucose metabolism) [Matsunaga 2006]
Substrates and products in Sus scrofa: L-xylulose + NADPH + H+ -> L-xylitol + NADP+ [Matsunaga 2006]
Cofactors in Sus scrofa: NADPH [Matsunaga 2006]
Source tissue in Sus scrofa: kidney [Matsunaga 2006]; liver [Matsunaga 2006]
Subunits in Sus scrofa: tetramer [Matsunaga 2006]
Thermal stability in Sus scrofa: rapidly dissociates into the inactive dimeric form at low temperature [Matsunaga 2006]

Protein in Trichoderma reesei QM9414: lxr1 (Q8NK50) (gene lxr3 or tre60033) [Metz 2013]
Natural substrates and products in Trichoderma reesei QM9414: xylitol + NADP+ <=> L-xylulose + NADPH + H+ [Metz 2013]
Substrates and products in Trichoderma reesei QM9414: D-sorbitol + NADP+ -> D-sorbose + NADPH + H+ [Metz 2013]; L-sorbose + NADPH + H+ -> L-sorbitol + NADP+ (low activity) [Metz 2013]; L-xylulose + NADPH + H+ <=> xylitol + NADP+ (preferred substrate) [Metz 2013]; substrate specificity, overview. No activity with L-xylo-3-hexulose, D-sorbose, D-ribitol, D-arabitol, or L-arabitol [Metz 2013]

Protein in Erwinia sp.: studied in [Doten 1985a]
Substrates and products in Erwinia sp.: xylitol + NADP+ -> L-xylulose + NADPH + H+ [Doten 1985a]
KM in Erwinia sp.: 72 mM for xylitol [Doten 1985a]
Molecular weight in Erwinia sp.: 102000 Da (4D2P, nondenaturing PAGE) [Doten 1985a]
Purification in Erwinia sp.: strain 4D2P, partial [Doten 1985a]

Protein in Yamadazyma tenuis: studied in [Krahulec 2009]
Substrates and products in Yamadazyma tenuis: L-xylulose + NADPH + H+ -> L-xylitol + NADP+ [Krahulec 2009]
Cofactors in Yamadazyma tenuis: NADPH [Krahulec 2009]
Cloning in Yamadazyma tenuis: expressed in Saccharomyces cerevisiae [Krahulec 2009]
Names used in Yamadazyma tenuis: NAD(P)H-dependent xylose reductase [Krahulec 2009]

Protein in Meyerozyma guilliermondii: studied in [Branco 2009, Gurpilhares 2009]
Substrates and products in Meyerozyma guilliermondii: L-xylulose + NADPH + H+ -> L-xylitol + NADP+ [Branco 2009, Gurpilhares 2009]
Cofactors in Meyerozyma guilliermondii: NADPH (dependent on) [Branco 2009, Gurpilhares 2009]
Inhibitors (-) in Meyerozyma guilliermondii: the level of xylose reductase decreases when the initial xylose concentration is increased from 30 to 70 g/l [Gurpilhares 2009]
Names used in Meyerozyma guilliermondii: xylose reductase [Branco 2009, Gurpilhares 2009]

Protein in Escherichia coli: A0A0E3ZP28 [Li 2021]
Natural substrates and products in Escherichia coli: xylitol + NADP+ -> xylulose + NADPH + H+ [Li 2021]
Cofactors in Escherichia coli: NADPH [Li 2021]
Variants in Escherichia coli: xylitol is produced from xylose via the NADPH dependent reductase, a two-stage dynamic control over feedback regulatory mechanisms improves NADPH flux and xylitol biosynthesis in engineered Escherichia coli, method evaluation, overview. Comparison of two approaches to optimize xylitol biosynthesis: a stoichiometric approach wherein competitive fluxes are decreased, and a regulatory approach wherein the levels of key regulatory metabolites are reduced. The stoichiometric and regulatory approaches lead to a 20fold and 90fold improvement in xylitol production, respectively. Strains with reduced levels of enoyl-ACP reductase and glucose-6-phosphate dehydrogenase, lead to altered metabolite pools resulting in the activation of the membrane bound transhydrogenase and an NADPH generation pathway, consisting of pyruvate ferredoxin oxidoreductase coupled with NADPH dependent ferredoxin reductase, causing increased NADPH fluxes, despite a reduction in NADPH pools. These strains produce titers of 200 g/l of xylitol from xylose at 86% of theoretical yield in instrumented bioreactors [Li 2021]

Protein in Saccharomyces cerevisiae: studied in [Lowe 1972]
Cofactors in Saccharomyces cerevisiae: NAD+ [Lowe 1972]; NADP+ [Lowe 1972]

Protein in Kluyveromyces marxianus: studied in [Zhang 2015]
Variants in Kluyveromyces marxianus: engineering of strain YZJ088 for ethanol production via the NADP(H)-preferring xylose reductase-xylitol dehydrogenase pathway in the thermotolerant yeast Kluyveromyces marxianus, method overview [Zhang 2015]
Names used in Kluyveromyces marxianus: NADP(H)-preferring xylitol dehydrogenase [Zhang 2015]

Protein in Rhizomucor pusillus NBRC 4578: A0A0M4UR95 [Yamasaki-Yashiki 2017]
Natural substrates and products in Rhizomucor pusillus NBRC 4578: xylitol + NADP+ <=> L-xylulose + NADPH + H+ [Yamasaki-Yashiki 2017]
Substrates and products in Rhizomucor pusillus NBRC 4578: substrate specificity in oxidation and reduction reactions, overview. No activity with D-mannitol, D-sorbitol, D-xylose, or D-fructose as substrates. D-Xylulose is a poor substrate. Enzyme RpLXR exhibits not only a L-xylulose reductase activity but also a strong dicarbonyl reductase activity [Yamasaki-Yashiki 2017]

Protein in Erwinia sp. 4D2P: studied in [Doten 1985a]
Substrates and products in Erwinia sp. 4D2P: xylitol + NADP+ -> L-xylulose + NADPH + H+ [Doten 1985a]

Protein in Meyerozyma guilliermondii FTI: studied in [Branco 2009]
Substrates and products in Meyerozyma guilliermondii FTI: L-xylulose + NADPH + H+ -> L-xylitol + NADP+ [Branco 2009]

Protein in Chlorella sorokiniana UTEX 1602: studied in [Zheng 2014]
Natural substrates and products in Chlorella sorokiniana UTEX 1602: xylitol + NADP+ -> L-xylulose + NADPH + H+ [Zheng 2014]

Protein in Neurospora crassa 74-OR23-1A / Neurospora crassa ATCC 24698 / Neurospora crassa CBS 708.71 / Neurospora crassa DSM 1257 / Neurospora crassa FGSC 987: xr (Q7SD67) [Yuan 2019]
Natural substrates and products in Neurospora crassa 74-OR23-1A / Neurospora crassa ATCC 24698 / Neurospora crassa CBS 708.71 / Neurospora crassa DSM 1257 / Neurospora crassa FGSC 987: xylitol + NADP+ <=> L-xylulose + NADPH + H+ [Yuan 2019]

Substrates and products in Meyerozyma guilliermondii FTI 20037: L-xylulose + NADPH + H+ -> L-xylitol + NADP+ [Branco 2009]

Protein in Kluyveromyces marxianus YZJ088: studied in [Zhang 2015]

References:
[Doten 1985a] Doten, R.C.; Mortlock, R.P. Inducible xylitol dehydrogenases in enteric bacteria (1985), J. Bacteriol., 162, 845-848.
[Doten 1985b] Doten, R.C.; Mortlock, R.P. Characterization of xylitol-utilizing mutants of Erwinia uredovora (1985), J. Bacteriol., 161, 529-533.
[Lowe 1972] Lowe, C.R.; Mosbach, K.; Dean, P.D.G. Some applications of insolubilised cofactors to the purification of pyridine nucleotide-dependent dehydrogenases (1972), Biochem. Biophys. Res. Commun., 48, 1004-1010.
[Ishikura 2001] Ishikura, S.; Isaji, T.; Usami, N.; Kitahara, K.; Nakagawa, J.; Hara, A. Molecular cloning, expression and tissue distribution of hamster diacetyl reductase. Identity with L-xylulose reductase (2001), Chem. Biol. Interact., 130-132, 879-889.
[Verho 2004] Verho, R.; Putkonen, M.; Londesborough, J.; Penttilä, M.; Richard, P. A novel NADH-linked L-xylulose reductase in the L-arabinose catabolic pathway of yeast (2004), J. Biol. Chem., 279, 14746-14751.
[Matsunaga 2006] Matsunaga, T.; Shintani, S.; Hara, A. Multiplicity of mammalian reductases for xenobiotic carbonyl compounds (2006), Drug Metab. Pharmacokinet., 21, 1-18.
[Nair 2007] Nair, N.; Zhao, H. Biochemical characterization of an L-Xylulose reductase from Neurospora crassa (2007), Appl. Environ. Microbiol., 73, 2001-2004.
[Krahulec 2009] Krahulec, S.; Klimacek, M.; Nidetzky, B. Engineering of a matched pair of xylose reductase and xylitol dehydrogenase for xylose fermentation by Saccharomyces cerevisiae (2009), Biotechnol. J., 4, 684-694.
[Branco 2009] Branco, R.; dos Santos, J.; Sarrouh, B.; Rivaldi, J.; Pessoa Jr., A.; da Silva, S. Profiles of xylose reductase, xylitol dehydrogenase and xylitol production under different oxygen transfer volumetric coefficient values (2009), J. Chem. Technol. Biotechnol., 84, 326-330.
[Gurpilhares 2009] Gurpilhares, D.B.; Hasmann, F.A.; Pessoa, A.; Roberto, I.C. The behavior of key enzymes of xylose metabolism on the xylitol production by Candida guilliermondii grown in hemicellulosic hydrolysate (2009), J. Ind. Microbiol. Biotechnol., 36, 87-93.
[Metz 2013] Metz, B.; Mojzita, D.; Herold, S.; Kubicek, C.P.; Richard, P.; Seiboth, B. A novel L-xylulose reductase essential for L-arabinose catabolism in Trichoderma reesei (2013), Biochemistry, 52, 2453-2460.
[Zheng 2014] Zheng, Y.; Yu, X.; Li, T.; Xiong, X.; Chen, S. Induction of D-xylose uptake and expression of NAD(P)H-linked xylose reductase and NADP+-linked xylitol dehydrogenase in the oleaginous microalga Chlorella sorokiniana (2014), Biotechnol. Biofuels, 7, 125.
[Zhang 2015] Zhang, B.; Zhang, J.; Wang, D.; Gao, X.; Sun, L.; Hong, J. Data for rapid ethanol production at elevated temperatures by engineered thermotolerant Kluyveromyces marxianus via the NADP(H)-preferring xylose reductase-xylitol dehydrogenase pathway (2015), Data Brief, 5, 179-186.
[Yamasaki-Yashiki 2017] Yamasaki-Yashiki, S.; Komeda, H.; Hoshino, K.; Asano, Y. Characterization and gene cloning of L-xylulose reductase involved in L-arabinose catabolism from the pentose-fermenting fungus Rhizomucor pusillus (2017), Biosci. Biotechnol. Biochem., 81, 1612-1618 .
[Yuan 2019] Yuan, X.; Wang, J.; Lin, J.; Yang, L.; Wu, M. Efficient production of xylitol by the integration of multiple copies of xylose reductase gene and the deletion of Embden-Meyerhof-Parnas pathway-associated genes to enhance NADPH regeneration in Escherichia coli (2019), J. Ind. Microbiol. Biotechnol., 46, 1061-1069 .
[Li 2021] Li, S.; Ye, Z.; Moreb, E.A.; Hennigan, J.N.; Castellanos, D.B.; Yang, T.; Lynch, M.D. Dynamic control over feedback regulatory mechanisms improves NADPH flux and xylitol biosynthesis in engineered E. coli (2021), Metab. Eng., 64, 26-40 .